# hsa-miR-491-5p
Type: microRNA
Organism: Homo sapiens
Identifier: URS00001919B0_9606

Targets:
- hsa-miR-491-5p (microRNA) increases the expression of BID by post transcriptional regulation. PMID 25299770
- hsa-miR-491-5p (microRNA) represses the expression of BCL2L1 by post transcriptional regulation. PMID 25299770
- hsa-miR-491-5p (microRNA) represses the expression of EGFR by post transcriptional regulation. PMID 25299770